(E)-geranyl phosphate (cpd23795) in ModelSEED biochemistry

formula C10H17O4P, charge -2, mass 234.0; SMILES CC(C)=CCC/C(C)=C/COP(=O)([O-])[O-]; InChIKey FFOWJDCTFSWUMJ-JXMROGBWSA-L

Synonyms: (2E)-3,7-dimethylocta-2,6-dien-1-yl phosphate; (2E)-geranyl phosphate; 2,6-octadien-1-ol, 3,7-dimethyl-, 1-(dihydrogen phosphate), (2E)-; trans-geranyl phosphate; geranyl monophosphate; geranyl monophosphate(2-); geranyl-P; geranyl-PP

MetaCyc CPD-13243; ChEBI 88107

Formed in:
- ATP + Geraniol <=> ADP + H+ + (E)-geranyl phosphate (rxn22767, EC 2.7.1.-)
- (E)-geranyl phosphate [inside] <=> (E)-geranyl phosphate [outside] (rxn33100)
- H2O + Geranyldiphosphate => Phosphate + H+ + (E)-geranyl phosphate (rxn47042)
Consumed in:
- (E)-geranyl phosphate => PPi + (L)-alpha-Terpineol (rxn30849)
- H2O + (E)-geranyl phosphate => PPi + Geraniol (rxn31774, EC 4.2.3.-)
- Isopentenyldiphosphate + (E)-geranyl phosphate => PPi + Farnesyldiphosphate (rxn32442, EC 2.5.1.10)
- (E)-geranyl phosphate => PPi + CPD-4893 (rxn35568)
- (E)-geranyl phosphate => PPi + beta-Ocimene (rxn35569)
- (E)-geranyl phosphate => PPi + (Z)-beta-ocimene (rxn35570)
- PPi + (E)-geranyl phosphate => Isopentenyldiphosphate + DMAPP (rxn35574, EC 2.5.1.1)
- (E)-geranyl phosphate => PPi + Limonene (rxn39093, EC 4.2.3.16-)
- (E)-geranyl phosphate => PPi + alpha-Pinene (rxn39098)
- (E)-geranyl phosphate => PPi + beta-Pinene (rxn39099)
- (E)-geranyl phosphate => PPi + Terpinolene (rxn39100)
- (E)-geranyl phosphate => PPi + Myrcene (rxn39101)
- H2O + (E)-geranyl phosphate => Phosphate + Geraniol (rxn43556)